EC 3.1.3.16: protein-serine/threonine phosphatase (BRENDA) (part 8 of 30)
Reaction: [a protein]-serine/threonine phosphate + H2O = [a protein]-serine/threonine + phosphate

Substrates and products (continued):
- phosphorylated glycogen phosphorylase + H2O -> glycogen phosphorylase + phosphate; Rattus norvegicus [Hatori 2004]
- phosphorylated glycogen phosphorylase a + H2O -> glycogen phosphorylase a + phosphate; Homo sapiens [Volpe 2009]
- phosphorylated glycogen phosphorylase alpha + H2O -> glycogen phosphorylase alpha + phosphate; Arabidopsis thaliana [Stubbs 2001]
- phosphorylated Gp130 protein + H2O -> Gp130 protein + phosphate (product: the dephosphorylation leads to activation of Gp130 protein); Homo sapiens [Eichhorn 2009]
- phosphorylated GSK3beta + H2O -> GSK3beta + phosphate (laforin dephosphorylates the inhibitory Ser9 of GSK3beta); Homo sapiens [Pulido 2008]
- phosphorylated H2AX + H2O -> H2AX + phosphate (product: the dephosphorylation leads to inhibition of H2AX); Homo sapiens [Eichhorn 2009]
- phosphorylated HAND-1 + H2O -> HAND-1 + phosphate (product: the dephosphorylation leads to inhibition of HAND-1); Homo sapiens [Eichhorn 2009]
- phosphorylated HAND-2 + H2O -> HAND-2 + phosphate (product: the dephosphorylation leads to inhibition of HAND-2); Homo sapiens [Eichhorn 2009]
- phosphorylated HDAC4 + H2O -> HDAC4 + phosphate (product: the dephosphorylation leads to inhibition of HDAC4); Homo sapiens [Eichhorn 2009]
- phosphorylated histone + H2O -> histone + phosphate; Bos taurus [Nakai 1974, Zuo 2010]
- phosphorylated histone 2A member X + H2O -> histone 2A member X + phosphate; Homo sapiens [Lu 2008]
- phosphorylated histone deacetylase 3 + H2O -> histone deacetylase 3 + phosphate (PP4 dephosphorylates Ser424); Homo sapiens [Zhang 2005b]
- phosphorylated histone deacetylase 3 + H2O -> histone deacetylase 3 + phosphate (i.e. HDAC3, a class I histone deacetylase, dephosphorylation at Ser424 of the protein kinase CK2 phosphoacceptor site); Homo sapiens [Zhang 2005b]
- phosphorylated histone deacetylase 7 + H2O -> histone deacetylase 7 + phosphate; Homo sapiens [Martin 2008]
- phosphorylated histone h1 (PKA) + H2O -> histone h1 (PKA) + phosphate; Mus musculus, Rattus norvegicus, Bos taurus [Kloeker 2003]
- phosphorylated histone h1 (PKC) + H2O -> histone h1 (PKC) + phosphate; Mus musculus, Rattus norvegicus, Bos taurus [Kloeker 2003]
- phosphorylated histone H3 + H2O -> histone H3 + phosphate (dephosphorylation of histone H3 at Ser10 by PP1 is required for DNA methylation of some loci); Neurospora crassa [Adhvaryu 2008]
- phosphorylated histone IIA + H2O -> histone IIA + phosphate; Saccharomyces cerevisiae [Pilecki 2000]
- phosphorylated hormone-sensitive lipase + H2O -> hormone-sensitive lipase + phosphate; Mammalia, Canis lupus familiaris [Li 1982]
- phosphorylated Hsp90 + H2O -> Hsp90 + phosphate (PP5 positively regulates the function of Hsp90 to maintain cellular homeostasis during proteotoxic stresses); Trypanosoma brucei [Jones 2008]
- phosphorylated IkappaB kinase + H2O -> IkappaB kinase + phosphate (formation of PP2A-IKK complexes, determination of interaction sites); Mus musculus, Mus musculus C57BL6 [Kray 2005]
- phosphorylated IKKB + H2O -> IKKB + phosphate (product: the dephosphorylation leads to inhibition of IKKB); Homo sapiens [Eichhorn 2009]
- phosphorylated IKKB protein + H2O -> IKKB protein + phosphate (product: the dephosphorylation leads to activation of IKKB protein); Homo sapiens [Eichhorn 2009]
- phosphorylated ILK1 + H2O -> ILK1 + phosphate (Wip1); Homo sapiens [Cohen 2004]
- phosphorylated INAD-protein + H2O -> INAD-protein + phosphate (INAD-protein is inactivation no afterpotential D-protein); Drosophila melanogaster, Homo sapiens [Wang 2008b]
- phosphorylated inhibitor-1 + H2O -> inhibitor-1 + phosphate; Oryctolagus cuniculus [Ballou 1986, Stewart 1988, Waelkens 1987a]
- phosphorylated inhibitor-2 + H2O -> inhibitor-2 + phosphate; Oryctolagus cuniculus [Ballou 1986]
- phosphorylated JNK protein + H2O -> JNK protein + phosphate; Homo sapiens [Lu 2008]
- phosphorylated JNK protein + H2O -> JNK protein + phosphate (product: the dephosphorylation leads to inhibition of JNK protein); Homo sapiens [Eichhorn 2009]
- phosphorylated JNK1 + H2O -> JNK1 + phosphate (dephosphorylation at Thr183 and Tyr185 residues, dephosphorylation site sequences, overview); Homo sapiens [Yamaguchi 2005]
- phosphorylated katanin p60 + H2O -> katanin p60 + phosphate; Mus musculus [Toyo-oka 2008]
- phosphorylated keratin 8 + H2O -> keratin 8 + phosphate (dephosphorylates at phospho-Ser431); Homo sapiens [Tao 2006]
- phosphorylated KSR protein + H2O -> KSR protein + phosphate (product: the dephosphorylation leads to activation of KSR protein); Homo sapiens [Eichhorn 2009]
- phosphorylated lamban + H2O -> lamban + phosphate; Cavia porcellus, Mus musculus, Homo sapiens, Rattus norvegicus [Nicolaou 2009b]
- phosphorylated Mdm2 protein + H2O -> Mdm2 protein + phosphate (product: the dephosphorylation leads to activation of Mdm2 protein); Homo sapiens [Eichhorn 2009]
- phosphorylated MEK3 + H2O -> MEK3 + phosphate (product: the dephosphorylation leads to inhibition of MEK3); Homo sapiens [Eichhorn 2009]
- phosphorylated MEKK3 + H2O -> MEKK3 + phosphate (product: the dephosphorylation leads to inhibition of MEKK3); Homo sapiens [Eichhorn 2009]
- phosphorylated messenger ribonucleoprotein + H2O -> messenger ribonucleoprotein + phosphate; Artemia sp. [Thoen 1986]
- phosphorylated microtubule associated protein + H2O -> microtubule associated protein + phosphate; Rattus norvegicus [Miyamoto 1986]
- phosphorylated Mid1 + H2O -> Mid1 + phosphate; Homo sapiens [Sents 2013]
- phosphorylated Mih1 + H2O -> Mih1 + phosphate (protein phosphatase 2A associated with Cdc55 dephosphorylates Mih1); Saccharomyces cerevisiae [Pal 2008]
- phosphorylated mitogen-activated protein kinase kinase 3 + H2O -> mitogen-activated protein kinase kinase 3 + phosphate; Homo sapiens [Sents 2013]
- phosphorylated mitogen-activated protein kinase Pmk1p + H2O -> mitogen-activated protein kinase Pmk1p + phosphate; Schizosaccharomyces pombe, Schizosaccharomyces pombe MI200 [Madrid 2007]
- phosphorylated MKK3b + H2O -> MKK3b + phosphate (MKK3b is inactivated by the isoforms PP2Calpha and PP2Cbeta); Homo sapiens [Lu 2008]
- phosphorylated MKK4 + H2O -> MKK4 + phosphate (MKK4 is inactivated by the isoforms PP2Calpha and PP2Cbeta); Homo sapiens [Lu 2008]
- phosphorylated MKK4 + H2O -> MKK4 + phosphate (product: the dephosphorylation leads to inhibition of MKK4); Homo sapiens [Eichhorn 2009]
- phosphorylated MKK6b + H2O -> MKK6b + phosphate (MKK6b is inactivated by the isoforms PP2Calpha and PP2Cbeta); Homo sapiens [Lu 2008]
- phosphorylated MKK7 + H2O -> MKK7 + phosphate (MKK7 is inactivated by the isoforms PP2Calpha and PP2Cbeta); Homo sapiens [Lu 2008]
- phosphorylated mouse double minute 2 homologue + H2O -> mouse double minute 2 homologue + phosphate; Homo sapiens [Lu 2008]
- phosphorylated myelin basic protein + H2O -> ?; Physcomitrium patens [Takezawa 2003]
- phosphorylated myelin basic protein + H2O -> myelin basic protein + phosphate; Arabidopsis thaliana, Saccharomyces cerevisiae, Homo sapiens, Mus musculus [Kutuzov 1998, Jeong 2003, Gibbons 2005, Crossthwaite 2006]
- phosphorylated myosin light chain + H2O -> myosin light chain + phosphate (isozyme PP1delta, the reaction involves the RVxF-containing myosin phosphatase targeting subunit 1, MYPT1); Mus musculus, Homo sapiens [Gallego 2005]
- phosphorylated myosin light chain 2 + H2O -> myosin light chain 2 + phosphate (preferred target substrate for PP1 in the thick filament); Rattus norvegicus [Jideama 2006]
- phosphorylated myosin light chain peptide + H2O -> myosin light chain peptide + phosphate (KAKTTKKRPQRATSNVFS); Bos taurus [Price 2000]
- phosphorylated NDEL1 + H2O -> NDEL1 + phosphate (PP4c selectively dephosphorylates NDEL1 at T219); Mus musculus [Toyo-oka 2008]
- phosphorylated nemo protein + H2O -> nemo protein + phosphate (product: the dephosphorylation leads to inhibition of nemo protein); Homo sapiens [Eichhorn 2009]
- phosphorylated nucleoside-diphosphate kinase + H2O -> nucleoside-diphosphate kinase + phosphate; Pseudomonas aeruginosa [Shankar 1995]
- phosphorylated nucleotide diphosphate kinase 2 + H2O -> nucleotide diphosphate kinase 2 + phosphate; Arabidopsis thaliana [Genoud 2008]
- phosphorylated occludin + H2O -> occludin + phosphate (product: the dephosphorylation leads to inhibition of occludin); Homo sapiens [Eichhorn 2009]
- phosphorylated P107 + H2O -> P107 + phosphate (product: the dephosphorylation leads to inhibition of P107); Homo sapiens [Eichhorn 2009]
- phosphorylated p38 + H2O -> p38 + phosphate; Mus musculus, Homo sapiens [Johnson 2000, Lu 2008, Pulido 2008]
- phosphorylated p38alpha + H2O -> p38alpha + phosphate (substrate is a MAPK, identification of dephosphorylation at Thr residues, dephosphorylation site sequences, activity with wild-type and mutant p38alpha proteins, overview); Homo sapiens [Yamaguchi 2005]
- phosphorylated p53 + H2O -> p53 + phosphate; Drosophila melanogaster, Homo sapiens [Gallego 2005, Lu 2008]
- phosphorylated p53 + H2O -> p53 + phosphate (dephosphorylation of Ser15 by PP1, no activity with PP2A); Mus musculus, Homo sapiens [Haneda 2004]
- phosphorylated p53 protein + H2O -> p53 protein + phosphate (product: the dephosphorylation leads to activation of p53 protein); Homo sapiens [Eichhorn 2009]
- phosphorylated p53-binding protein 1 + H2O -> p53-binding protein 1 + phosphate (p53-binding protein 1 is dephosphorylated at Ser25 and Ser1778); Homo sapiens [Kang 2009]
- phosphorylated PACS-1 + H2O -> PACS-1 + phosphate (product: the dephosphorylation leads to inhibition of PACS-1); Homo sapiens [Eichhorn 2009]
- phosphorylated Par-3 + H2O -> Par-3 + phosphate (predominantly the alpha-isoform of PP1 binds phosphorylated Par-3 and specifically dephosphorylates at Ser-144 and Ser-824); Mus musculus [Traweger 2008]
- phosphorylated Par-6 + H2O -> Par-6 + phosphate; Mus musculus [Traweger 2008]
- phosphorylated paxillin + H2O -> paxillin + phosphate (product: the dephosphorylation leads to inhibition of paxillin); Homo sapiens [Eichhorn 2009]
- phosphorylated peptide + H2O -> peptide + phosphate (PP2Cdelta prefers the dephosphorylation at diphosphorylated T(P)X(P)Y sequence compared to monophosphorylated T(P)XY sequence); Homo sapiens [Yamaguchi 2005]
- phosphorylated period + H2O -> period + phosphate (product: the dephosphorylation leads to activation of period); Homo sapiens [Eichhorn 2009]
- phosphorylated phosphorylase a + H2O -> phosphorylase a + phosphate; Homo sapiens, Sus scrofa, Saccharomyces cerevisiae [Gibbons 2005, Rivera 2007, Chen 2007, Hombauer 2007, Fortwendel 2009]
- phosphorylated phosphorylase alpha + H2O -> phosphorylase alpha + phosphate; Drosophila melanogaster, Dictyostelium discoideum, Zea mays, Saccharomyces cerevisiae, Plasmodium falciparum [Szoor 2001, Andrioli 2003, Awotunde 2000, Zabrocki 2002, Dobson 2001, Dong 2001]
- phosphorylated phosphorylase kinase + H2O -> phosphorylase kinase + phosphate; Bos taurus, Homo sapiens, Mus musculus, Rattus norvegicus [Nakai 1973, Nakai 1974, Cheng 2001, Kloeker 2003]
- phosphorylated phytochrome A + H2O -> phytochrome A + phosphate (PAPP2C dephosphorylates both native oat phytochrome A and a point mutant of S598A, whereas an N-terminal deletion of 65 amino acids prevents dephosphorylation); Arabidopsis thaliana [Phee 2008]
- phosphorylated phytochrome B + H2O -> phytochrome B + phosphate (phytochrome B is autophosphorylated, the N-terminal extension-deleted phytochrome B shows no apparent autophosphorylation activity); Arabidopsis thaliana [Phee 2008]
- phosphorylated PIM protein + H2O -> PIM protein + phosphate (product: the dephosphorylation leads to inhibition of PIM protein); Homo sapiens [Eichhorn 2009]
- phosphorylated PKCbeta II + H2O -> PKBbeta II + phosphate (product: the dephosphorylation leads to inhibition of PKCbeta II); Homo sapiens [Eichhorn 2009]
- phosphorylated PKCdelta + H2O -> PKCdelta + phosphate (product: the dephosphorylation leads to inhibition of PKCdelta); Homo sapiens [Eichhorn 2009]
- phosphorylated Polo-like kinase 1 + H2O -> Polo-like kinase 1 + phosphate; Homo sapiens [Jang 2007]
- phosphorylated pRb protein + H2O -> pRb protein + phosphate; Rattus norvegicus [Plummer 2005]
- phosphorylated protein kinase CK2alpha + H2O -> protein kinase CK2alpha + phosphate; Homo sapiens [Pulido 2008]
- phosphorylated protein kinase Hs11 + H2O -> protein kinase Hs11 + phosphate (at high Ca2+ concentrations); Saccharomyces cerevisiae [Hilioti 2004]
- phosphorylated protein phosphatase inhibitor-1 + H2O -> protein phosphatase inhibitor-1 + phosphate; Gallus gallus, Homo sapiens [Matta 2008, Juhasz 2009]
- phosphorylated Prz1 + H2o -> Prz1 + phosphate; Schizosaccharomyces pombe [Hilioti 2004]
- phosphorylated pyruvate dehydrogenase + H2O -> pyruvate dehydrogenase + phosphate; Pisum sativum, Bos taurus [Miernyk 1987, Damuni 1987a]
- phosphorylated Raf + H2O -> Raf + phosphate (Raf is dephosphorylated at Ser259); Rattus norvegicus [Zhao 2008]
- phosphorylated Raf-1 kinase + H2O -> Raf 1 kinase + phosphate (activation of Raf-1 by dephopshorylation at Ser259); Mus musculus, Homo sapiens [Kilili 2010]
- phosphorylated Raf1 + H2O -> Raf1 + phosphate (product: the dephosphorylation leads to activation of Raf1); Homo sapiens [Eichhorn 2009]
- phosphorylated RalA + H2O -> RalA + phosphate (product: the dephosphorylation leads to inhibition of RalA); Homo sapiens [Eichhorn 2009]
- phosphorylated RelA + H2O -> RelA + phosphate (product: the dephosphorylation leads to inhibition of RelA); Homo sapiens [Eichhorn 2009]
- phosphorylated retinoblastoma protein + H2O -> retinoblastoma protein + phosphate; Mus musculus, Homo sapiens [Liu 2006]
- phosphorylated RNA polymerase II + H2O -> RNA polymerase II + phosphate (dephosphorylation of the carboxyterminal domain); Homo sapiens [Cohen 2004]
- phosphorylated SCR protein + H2O -> SCR protein + phosphate (product: the dephosphorylation leads to inhibition of SCR protein); Homo sapiens [Eichhorn 2009]
- phosphorylated securin + H2O -> securin + phosphate (product: the dephosphorylation leads to activation of securin); Homo sapiens [Eichhorn 2009]
- phosphorylated Ser/Thr protein kinase + H2O -> DNA-dependent Ser/Thr protein kinase + phosphate; Homo sapiens [Golden 2008b]
- phosphorylated seratonin + H2O -> seratonin + phosphate (product: the dephosphorylation leads to activation of seratonin); Homo sapiens [Eichhorn 2009]
- phosphorylated serine-phosphorylated glycogen phosphorylase + H2O -> glycogen phosphorylase + phosphate; Homo sapiens [Zhao 2000]
- phosphorylated Shc protein + H2O -> Shc protein + phosphate (product: the dephosphorylation leads to inhibition of Shc protein); Homo sapiens [Eichhorn 2009]
- phosphorylated Sp1 + H2O -> Sp1 + phosphate (product: the dephosphorylation leads to activation of Sp1); Homo sapiens [Eichhorn 2009]
- phosphorylated spliceosome-associated protein 155 + H2O -> spliceosome-associated protein 155 + phosphate (i.e. Sap155, a U2 small nuclear ribonucleoprotein particle component); Homo sapiens [Tanuma 2008]
- phosphorylated sprouty + H2O -> sprouty + phosphate (product: the dephosphorylation leads to activation of sprouty); Homo sapiens [Eichhorn 2009]
- phosphorylated Src protein + H2O -> Src protein + phosphate (product: the dephosphorylation leads to inhibition of Src protein); Homo sapiens [Eichhorn 2009]
- phosphorylated stress-activated protein kinase + H2O -> stress-activated protein kinase + phosphate; Mus musculus, Homo sapiens [Johnson 2000]
- phosphorylated TAK1-binding protein 1 + H2O -> TAK1-binding protein 1 + phosphate; Mus musculus [Kim 2008]
- phosphorylated Tau + H2O -> Tau + phosphate (the Balpha regulatory subunit of PP2A facilitates dephosphorylation of the phosphorylated Tau); Homo sapiens [Xu 2008]
- phosphorylated tau protein + H2O -> tau protein + phosphate (product: the dephosphorylation leads to activation of tau protein); Homo sapiens [Eichhorn 2009]
- phosphorylated tau-factor + H2O -> tau-factor + phosphate; Rattus norvegicus [Miyamoto 1986]
- phosphorylated Tcn1/Crz1 + H2O -> Tcn1/Crz1 + phosphate; Saccharomyces cerevisiae [Hilioti 2004]
- phosphorylated TRAF2 + H2O -> TRAF2 + phosphate (product: the dephosphorylation leads to inhibition of TRAF2); Homo sapiens [Eichhorn 2009]
- phosphorylated transforming growth factor beta-activated kinase 1 + H2O -> transforming growth factor beta-activated kinase 1 + phosphate (dephosphorylates Thr-187 in the TAK1 activation loop); Homo sapiens [Kajino 2006]
- phosphorylated transforming growth factor-beta-activated kinase 1 + H2O -> transforming growth factor-beta-activated kinase 1 + phosphate (Thr187 in transforming growth factor-beta-activated kinase 1 is a major dephosphorylation target of PP2A, PP2A plays a pivotal role as a negative regulator of transforming growth factor-beta-activated kinase 1 activation in response to transforming growth factor-beta 1); Mus musculus [Kim 2008]
- phosphorylated transforming growth factor-beta-activated kinase 1 + H2O -> transforming growth factor-beta-activated kinase 1 + phosphate (transforming growth factor-beta-activated kinase 1 is inactivated by the isoforms PP2Cbeta and PP2Cepsilon); Homo sapiens [Lu 2008]
- phosphorylated tropomyosin-related kinase A + H2O -> tropomyosin-related kinase A + phosphate (two neuron-enriched regulatory subunits, B'beta and B'delta, recruit PP2A into a complex with tropomyosin-related kinase A to dephosphorylate the nerve growth factor receptor on Ser/Thr residues and to potentiate its intrinsic tyrosine kinase activity); Rattus norvegicus [Van Kanegan 2009]
- phosphorylated troponin + H2O -> troponin + phosphate; Bos taurus [Mumby 1986]
- phosphorylated troponin I + H2O -> troponin I + phosphate (preferred target substrate for PP1 in the thin filament); Rattus norvegicus [Jideama 2006]
- phosphorylated troponin T + H2O -> troponin T + phosphate (preferred target substrate for PP1 in the thin filament); Rattus norvegicus [Jideama 2006]
- phosphorylated tumor suppressor protein p53 + H2O -> tumor suppressor protein p53 + phosphate (dephosphorylation at Thr55); Homo sapiens [Shouse 2008]
- phosphorylated UNG2 + H2O -> UNG2 + phosphate (dephosphorylation at Thr residues, identification of dephosphorylation site sequences, overview); Homo sapiens [Yamaguchi 2005]
- phosphorylated vimentin + H2O -> vimentin + phosphate (product: the dephosphorylation leads to activation of vimentin); Homo sapiens [Eichhorn 2009]
- phosphoserine-casein + H2O -> casein + phosphate; Synechocystis sp. [Li 2005]
- phosphoserine-myelin basic protein + H2O -> myelin basic protein + phosphate; Synechocystis sp. [Li 2005]
- phosphoserine-RCML + H2O -> RCML + phosphate (i.e. reduced carboxyamidomethylated and maleylated lysozyme containing phosphoserine); Synechocystis sp. [Li 2005]
- phosphospectrin + H2O -> spectrin + phosphate; Homo sapiens [Takeda 1985]
- phosphothreonine + H2O -> threonine + phosphate; Homo sapiens [Dai 2006]
- phosphotyrosine-casein + H2O -> casein + phosphate; Synechocystis sp. [Li 2005]
- phosphotyrosine-myelin basic protein + H2O -> myelin basic protein + phosphate; Synechocystis sp. [Li 2005]
- phosphotyrosine-RCML + H2O -> RCML + phosphate (i.e. reduced carboxyamidomethylated and maleylated lysozyme containing phosphotyrosine); Synechocystis sp. [Li 2005]
- PIPGRFDRRVS(P)VAAE + H2O -> PIPGRFDRRVSVAAE + phosphate; Bos taurus [Blumenthal 1985]
- PVARTpSPLQTP + H2O -> PVARTSPLQTP + phosphate; Homo sapiens [Wilkins 2014]

References:
[Nakai 1973] Nakai, C.; Thomas, J.A. Substrate specificity of glycogen synthase phosphatase from bovine heart: action on phosphorylase a and histone (1973), Biochem. Biophys. Res. Commun., 52, 530-536.
[Miernyk 1987] Miernyk, J.A.; Randall, D.D. Some properties of pea mitochondrial phospho-pyruvate dehydrogenase-phosphatase (1987), Plant Physiol., 83, 311-315.
[Ballou 1986] Ballou, L.M.; Fischer, E.H. Phosphoprotein phosphatases (1986), The Enzymes, 3rd Ed. (Boyer, P. D. , ed.), 17, 311-361.
[Blumenthal 1985] Blumenthal, D.K.; Chan, C.P.; Takio, K.; Gallis, B.; Hansen, R.S.; Krebs, E.G. Substrate specificity of calmodulin-dependent protein phosphatases (1985), Adv. Protein Phosphatases, 1, 163-174.
[Takeda 1985] Takeda, M.; Usui, H.; Imazu, M.; Imanoka, T.; Kinohara, N.; Tsukamoto, H.; Maeta, K. The interaction and function of subunits in protein phosphatase 2A from pig heart and human erythrocyte (1985), Adv. Protein Phosphatases, 1, 215-233.
[Thoen 1986] Thoen, C.; van Hove, L.; Stegers, H. The function of phosphorylation-dephosphorylation in messenger ribonucleoprotein translation (1986), Adv. Protein Phosphatases, 3, 121-150.
[Miyamoto 1986] Miyamoto, E.; Goto, S.; Yamamoto, H.; Fukuyama, K.; Matsukado, Y. Endogenous substrates and distribution of calcineurin in rat brain (1986), Adv. Protein Phosphatases, 3, 187-200.
[Mumby 1986] Mumby, M. The structure and function of cardiac protein phosphatases (1986), Adv. Protein Phosphatases, 3, 301-326.
[Damuni 1987a] Damuni, Z.; Reed, L.J. Purification and characterization of a divalent cation-independent, spermine-stimulated protein phosphatase from bovine kidney mitochondria (1987), J. Biol. Chem., 262, 5133-5138.
[Stewart 1988] Stewart, A.A.; Cohen, P. Protein phosphatase-2B from rabbit skeletal muscle: a Ca2+-dependent, calmodulin-stimulated enzyme (1988), Methods Enzymol., 159, 409-416.
[Waelkens 1987a] Waelkens, E.; Goris, P.A.; Merlevede, W. The polycation-stimulated protein phosphatases: regulation and specificity (1987), Adv. Enzyme Regul., 26, 241-270.
[Li 1982] Li, H.C. Phosphoprotein phosphatases (1982), Curr. Top. Cell. Regul., 21, 129-174.
[Kutuzov 1998] Kutuzov, M.A.; Evans, D.E.; Andreeva, A.V. Expression and characterization of PP7, a novel plant protein Ser/Thr phosphatase distantly related to RdgC/PPEF and PP5 (1998), FEBS Lett., 440, 147-152.
[Szoor 2001] Szoor, B.; Gross, S.; Alphey, L. Biochemical characterization of recombinant Drosophila type 1 serine/threonine protein phosphatase (PP1c) produced in Pichia pastoris (2001), Arch. Biochem. Biophys., 396, 213-218.
[Zhao 2000] Zhao, R.; Qi, Y.; Zhao, Z.J. FYVE-DSP1, a dual-specificity protein phosphatase containing an FYVE domain (2000), Biochem. Biophys. Res. Commun., 270, 222-229.
[Andrioli 2003] Andrioli, L.P.; Zaini, P.A.; Viviani, W.; Da Silva, A.M. Dictyostelium discoideum protein phosphatase-1 catalytic subunit exhibits distinct biochemical properties (2003), Biochem. J., 373, 703-711.
[Price 2000] Price, N.E.; Mumby, M.C. Effects of regulatory subunits on the kinetics of protein phosphatase 2A (2000), Biochemistry, 39, 11312-11318.
[Awotunde 2000] Awotunde, O.S.; Sugajska, E.; Zolnierowicz, S.; Muszynska, G. Characterisation of two protein phosphatase 2A holoenzymes from maize seedlings (2000), Biochim. Biophys. Acta, 1480, 65-76.
[Stubbs 2001] Stubbs, M.D.; Tran, H.T.; Atwell, A.J.; Smith, C.S.; Olson, D.; Moorhead, G.B. Purification and properties of Arabidopsis thaliana type 1 protein phosphatase (PP1) (2001), Biochim. Biophys. Acta, 1550, 52-63.
[Jeong 2003] Jeong, J.Y.; Johns, J.; Sinclair, C.; Park, J.M.; Rossie, S. Characterization of Saccharomyces cerevisiae protein Ser/Thr phosphatase T1 and comparison to its mammalian homolog PP5 (2003), BMC Cell Biol., 4, 3.
[Zabrocki 2002] Zabrocki, P.; Swiatek, W.; Sugajska, E.; Thevelein, J.M.; Wera, S.; Zolnierowicz, S. The Saccharomyces cerevisiae type 2A protein phosphatase Pph22p is biochemically different from mammalian PP2A (2002), Eur. J. Biochem., 269, 3372-3382.
[Pilecki 2000] Pilecki, M.; Grzyb, A.; Zien, P.; Sekula, O.; Szyszka, R. Yeast protein phosphatase active with acidic ribosomal proteins (2000), J. Basic Microbiol., 40, 251-260.
[Nakai 1974] Nakai, C.; Thomas, J.A. Properties of a phosphoprotein phosphatase from bovine heart with activity on glycogen synthase, phosphorylase, and histone (1974), J. Biol. Chem., 249, 6459-6467.
[Johnson 2000] Johnson, T.R.; Biggs, J.R.; Winbourn, S.E.; Kraft, A.S. Regulation of dual-specificity phosphatases M3/6 and hVH5 by phorbol esters. Analysis of a delta-like domain (2000), J. Biol. Chem., 275, 31755-31762.
[Takezawa 2003] Takezawa, D. Characterization of a novel plant PP2C-like protein Ser/Thr phosphatase as a calmodulin-binding protein (2003), J. Biol. Chem., 278, 38076-38083.
[Dobson 2001] Dobson, S.; Bracchi, V.; Chakrabarti, D.; Barik, S. Characterization of a novel serine/threonine protein phosphatase (PfPPJ) from the malaria parasite, Plasmodium falciparum (2001), Mol. Biochem. Parasitol., 115, 29-39.
[Cheng 2001] Cheng, L.Y.; Wang, J.Z.; Gong, C.X.; Pei, J.J.; Zaidi, T.; Grundke-Iqbal, I.; Iqbal, K. Multiple forms of phosphatase from human brain: isolation and partial characterization of affi-gel blue nonbinding phosphatase activities (2001), Neurochem. Res., 26, 425-438.
[Dong 2001] Dong, L.; Ermolova, N.V.; Chollet, R. Partial purification and biochemical characterization of a heteromeric protein phosphatase 2A holoenzyme from maize (Zea mays L.) leaves that dephosphorylates C4 phosophoenolpyruvate carboxylase (2001), Planta, 213, 379-389.
[Kloeker 2003] Kloeker, S.; Reed, R.; McConnell, J.L.; Chang, D.; Tran, K.; Westphal, R.S.; Law, B.K.; Colbran, R.J.; Kamoun, M.; Campbell, K.S.; Wadzinski, B.E. Parallel purification of three catalytic subunits of the protein serine/threonine phosphatase 2A family (PP2A(C), PP4(C), and PP6(C)) and analysis of the interaction of PP2A(C) with alpha4 protein (2003), Protein Expr. Purif., 31, 19-33.
[Cohen 2004] Cohen, P.T.W Overview of protein serine/threonine phosphatases (2004), Topics in Current Genetics (Arino, J. , Alexander, D. R. Eds. ) Springer, 5, 1-20.
[Hilioti 2004] Hilioti, Z.; Cunningham, K.W. Calcineurin: roles of the Ca2+/calmodulin-dependent protein phosphatase in diverse eukaryotes (2004), Topics in Current Genetics (Arino, J. , Alexander, D. R. Eds. ) Springer, 5, 73-90.
[Shankar 1995] Shankar, S.; Kavanaugh-Black, A.; Kamath, S.; Chakrabarty, A.M. Characterization of a phosphoprotein phosphatase for the phosphorylated form of nucleoside-diphosphate kinase from Pseudomonas aeruginosa (1995), J. Biol. Chem., 270, 28246-28250.
[Plummer 2005] Plummer, G.; Perreault, K.R.; Holmes, C.F.; Posse De Chaves, E.I. Activation of serine/threonine protein phosphatase-1 is required for ceramide-induced survival of sympathetic neurons (2005), Biochem. J., 385, 685-693.
[Yamaguchi 2005] Yamaguchi, H.; Minopoli, G.; Demidov, O.N.; Chatterjee, D.K.; Anderson, C.W.; Durell, S.R.; Appella, E. Substrate specificity of the human protein phosphatase 2Cdelta, Wip1 (2005), Biochemistry, 44, 5285-5294.
[Gallego 2005] Gallego, M.; Virshup, D.M. Protein serine/threonine phosphatases: life, death, and sleeping (2005), Curr. Opin. Cell Biol., 17, 197-202.
[Haneda 2004] Haneda, M.; Kojima, E.; Nishikimi, A.; Hasegawa, T.; Nakashima, I.; Isobe, K. Protein phosphatase 1, but not protein phosphatase 2A, dephosphorylates DNA-damaging stress-induced phospho-serine 15 of p53 (2004), FEBS Lett., 567, 171-174.
[Zhang 2005b] Zhang, X.; Ozawa, Y.; Lee, H.; Wen, Y.D.; Tan, T.H.; Wadzinski, B.E.; Seto, E. Histone deacetylase 3 (HDAC3) activity is regulated by interaction with protein serine/threonine phosphatase 4 (2005), Genes Dev., 19, 827-839.
[Hatori 2004] Hatori, H.; Zenkoh, T.; Kobayashi, M.; Ohtsu, Y.; Shigematsu, N.; Setoi, H.; Hino, M.; Handa, H. FR225659-binding proteins: identification as serine/threonine protein phosphatase PP1 and PP2A using high-performance affinity beads (2004), J. Antibiot., 57, 456-461.
[Li 2005] Li, R.; Potters, M.B.; Shi, L.; Kennelly, P.J. The protein phosphatases of Synechocystis sp. strain PCC 6803: open reading frames sll1033 and sll1387 encode enzymes that exhibit both protein-serine and protein-tyrosine phosphatase activity in vitro (2005), J. Bacteriol., 187, 5877-5884.
[Gibbons 2005] Gibbons, J.A.; Weiser, D.C.; Shenolikar, S. Importance of a surface hydrophobic pocket on protein phosphatase-1 catalytic subunit in recognizing cellular regulators (2005), J. Biol. Chem., 280, 15903-15911.
[Kray 2005] Kray, A.E.; Carter, R.S.; Pennington, K.N.; Gomez, R.J.; Sanders, L.E.; Llanes, J.M.; Khan, W.N.; Ballard, D.W.; Wadzinski, B.E. Positive regulation of IkappaB kinase signaling by protein serine/threonine phosphatase 2A (2005), J. Biol. Chem., 280, 35974-35982.
[Crossthwaite 2006] Crossthwaite, A.J.; Ciruela, A.; Rayner, T.F.; Cooper, D.M. A direct interaction between the N terminus of adenylyl cyclase AC8 and the catalytic subunit of protein phosphatase 2A (2006), Mol. Pharmacol., 69, 608-617.
[Jideama 2006] Jideama, N.M.; Crawford, B.H.; Hussain, A.K.; Raynor, R.L. Dephosphorylation specificities of protein phosphatase for cardiac troponin I, troponin T, and sites within troponin T (2006), Int. J. Biol. Sci., 2, 1-9.
[Dai 2006] Dai, J.; Zhang, J.; Sun, Y.; Wu, Q.; Sun, L.; Ji, C.; Gu, S.; Feng, C.; Xie, Y.; Mao, Y. Characterization of a novel human protein phosphatase 2C family member, PP2Ckappa (2006), Int. J. Mol. Med., 17, 1117-1123.
[Kajino 2006] Kajino, T.; Ren, H.; Iemura, S.; Natsume, T.; Stefansson, B.; Brautigan, D.L.; Matsumoto, K.; Ninomiya-Tsuji, J. Protein phosphatase 6 down-regulates TAK1 kinase activation in the IL-1 signaling pathway (2006), J. Biol. Chem., 281, 39891-39896.
[Jang 2007] Jang, Y.J.; Ji, J.H.; Choi, Y.C.; Ryu, C.J.; Ko, S.Y. Regulation of Polo-like kinase 1 by DNA damage in mitosis. Inhibition of mitotic PLK-1 by protein phosphatase 2A (2007), J. Biol. Chem., 282, 2473-2482.
[Tao 2006] Tao, G.Z.; Toivola, D.M.; Zhou, Q.; Strnad, P.; Xu, B.; Michie, S.A.; Omary, M.B. Protein phosphatase-2A associates with and dephosphorylates keratin 8 after hyposmotic stress in a site- and cell-specific manner (2006), J. Cell Sci., 119, 1425-1432.
[Rivera 2007] Rivera, J.; Abrams, C.; Hernaez, B.; Alcazar, A.; Escribano, J.M.; Dixon, L.; Alonso, C. The MyD116 African swine fever virus homologue interacts with the catalytic subunit of protein phosphatase 1 and activates its phosphatase activity (2007), J. Virol., 81, 2923-2929.
[Madrid 2007] Madrid, M.; Nunez, A.; Soto, T.; Vicente-Soler, J.; Gacto, M.; Cansado, J. Stress-activated protein kinase-mediated down-regulation of the cell integrity pathway mitogen-activated protein kinase Pmk1p by protein phosphatases (2007), Mol. Biol. Cell, 18, 4405-4419.
[Liu 2006] Liu, C.W.; Wang, R.H.; Berndt, N. Protein phosphatase 1alpha activity prevents oncogenic transformation (2006), Mol. Carcinog., 45, 648-656.
[Shouse 2008] Shouse, G.P.; Cai, X.; Liu, X. Serine 15 phosphorylation of p53 directs its interaction with B56gamma and the tumor suppressor activity of B56gamma-specific protein phosphatase 2A (2008), Mol. Cell. Biol., 28, 448-456.
[Chen 2007] Chen, Y.; Xu, Y.; Bao, Q.; Xing, Y.; Li, Z.; Lin, Z.; Stock, J.B.; Jeffrey, P.D.; Shi, Y. Structural and biochemical insights into the regulation of protein phosphatase 2A by small t antigen of SV40 (2007), Nat. Struct. Mol. Biol., 14, 527-534.
[Hombauer 2007] Hombauer, H.; Weismann, D.; Mudrak, I.; Stanzel, C.; Fellner, T.; Lackner, D.H.; Ogris, E. Generation of active protein phosphatase 2A is coupled to holoenzyme assembly (2007), PLoS Biol., 5, e155.
[Phee 2008] Phee, B.K.; Kim, J.I.; Shin, D.H.; Yoo, J.; Park, K.J.; Han, Y.J.; Kwon, Y.K.; Cho, M.H.; Jeon, J.S.; Bhoo, S.H.; Hahn, T.R. A novel protein phosphatase indirectly regulates phytochrome-interacting factor 3 via phytochrome (2008), Biochem. J., 415, 247-255.
[Eichhorn 2009] Eichhorn, P.J.; Creyghton, M.P.; Bernards, R. Protein phosphatase 2A regulatory subunits and cancer (2009), Biochim. Biophys. Acta, 1795, 1-15.
[Golden 2008b] Golden, T.; Swingle, M.; Honkanen, R.E. The role of serine/threonine protein phosphatase type 5 (PP5) in the regulation of stress-induced signaling networks and cancer (2008), Cancer Metastasis Rev., 27, 169-178.
[Lu 2008] Lu, G.; Wang, Y. Functional diversity of mammalian type 2C protein phosphatase isoforms: new tales from an old family (2008), Clin. Exp. Pharmacol. Physiol., 35, 107-112.
[Pulido 2008] Pulido, R.; Hooft van Huijsduijnen, R. Protein tyrosine phosphatases: dual-specificity phosphatases in health and disease (2008), FEBS J., 275, 848-866.
[Adhvaryu 2008] Adhvaryu, K.K.; Selker, E.U. Protein phosphatase PP1 is required for normal DNA methylation in Neurospora (2008), Genes Dev., 22, 3391-3396.
[Kim 2008] Kim, S.I.; Kwak, J.H.; Wang, L.; Choi, M.E. Protein phosphatase 2A is a negative regulator of transforming growth factor-beta1-induced TAK1 activation in mesangial cells (2008), J. Biol. Chem., 283, 10753-10763.
[Kang 2009] Kang, Y.; Lee, J.H.; Hoan, N.N.; Sohn, H.M.; Chang, I.Y.; You, H.J. Protein phosphatase 5 regulates the function of 53BP1 after NCS-induced DNA damage (2009), J. Biol. Chem., 284, 9845-9853.
[Toyo-oka 2008] Toyo-oka, K.; Mori, D.; Yano, Y.; Shiota, M.; Iwao, H.; Goto, H.; Inagaki, M.; Hiraiwa, N.; Muramatsu, M.; Wynshaw-Boris, A.; Yoshiki, A.; Hirotsune, S. Protein phosphatase 4 catalytic subunit regulates Cdk1 activity and microtubule organization via NDEL1 dephosphorylation (2008), J. Cell Biol., 180, 1133-1147.
[Pal 2008] Pal, G.; Paraz, M.T.; Kellogg, D.R. Regulation of Mih1/Cdc25 by protein phosphatase 2A and casein kinase 1 (2008), J. Cell Biol., 180, 931-945.
[Wang 2008b] Wang, N.; Leung, H.T.; Pak, W.L.; Carl, Y.T.; Wadzinski, B.E.; Shieh, B.H. Role of protein phosphatase 2A in regulating the visual signaling in Drosophila (2008), J. Neurosci., 28, 1444-1451.
[Zhao 2008] Zhao, J.; Wu, H.W.; Chen, Y.J.; Tian, H.P.; Li, L.X.; Han, X.; Guo, J. Protein phosphatase 2A-negative regulation of the protective signaling pathway of Ca2+/CaM-dependent ERK activation in cerebral ischemia (2008), J. Neurosci. Res., 86, 2733-2745.
[Xu 2008] Xu, Y.; Chen, Y.; Zhang, P.; Jeffrey, P.D.; Shi, Y. Structure of a protein phosphatase 2A holoenzyme: insights into B55-mediated Tau dephosphorylation (2008), Mol. Cell, 31, 873-885.
[Van Kanegan 2009] Van Kanegan, M.J.; Strack, S. The protein phosphatase 2A regulatory subunits B'beta and B'delta mediate sustained TrkA neurotrophin receptor autophosphorylation and neuronal differentiation (2009), Mol. Cell. Biol., 29, 662-674.
[Jones 2008] Jones, C.; Anderson, S.; Singha, U.K.; Chaudhuri, M. Protein phosphatase 5 is required for Hsp90 function during proteotoxic stresses in Trypanosoma brucei (2008), Parasitol. Res., 102, 835-844.
[Genoud 2008] Genoud, T.; Santa Cruz, M.T.; Kulisic, T.; Sparla, F.; Fankhauser, C.; Metraux, J.P. The protein phosphatase 7 regulates phytochrome signaling in Arabidopsis (2008), PLoS ONE, 3, e2699.
[Traweger 2008] Traweger, A.; Wiggin, G.; Taylor, L.; Tate, S.A.; Metalnikov, P.; Pawson, T. Protein phosphatase 1 regulates the phosphorylation state of the polarity scaffold Par-3 (2008), Proc. Natl. Acad. Sci. USA, 105, 10402-10407.
[Martin 2008] Martin, M.; Potente, M.; Janssens, V.; Vertommen, D.; Twizere, J.C.; Rider, M.H.; Goris, J.; Dimmeler, S.; Kettmann, R.; Dequiedt, F. Protein phosphatase 2A controls the activity of histone deacetylase 7 during T cell apoptosis and angiogenesis (2008), Proc. Natl. Acad. Sci. USA, 105, 4727-4732.
[Volpe 2009] Volpe, G.; Cotroneo, E.; Moscone, D.; Croci, L.; Cozzi, L.; Ciccaglioni, G.; Palleschi, G. A bienzyme electrochemical probe for flow injection analysis of okadaic acid based on protein phosphatase-2A inhibition: an optimization study (2009), Anal. Biochem., 385, 50-56.
[Fortwendel 2009] Fortwendel, J.R.; Juvvadi, P.R.; Pinchai, N.; Perfect, B.Z.; Alspaugh, J.A.; Perfect, J.R.; Steinbach, W.J. Differential effects of inhibiting chitin and 1,3-{beta}-D-glucan synthesis in ras and calcineurin mutants of Aspergillus fumigatus (2009), Antimicrob. Agents Chemother., 53, 476-482.
[Matta 2008] Matta, C.; Fodor, J.; Szijgyarto, Z.; Juhasz, T.; Gergely, P.; Csernoch, L.; Zakany, R. Cytosolic free Ca2+ concentration exhibits a characteristic temporal pattern during in vitro cartilage differentiation: a possible regulatory role of calcineurin in Ca-signalling of chondrogenic cells (2008), Cell Calcium, 44, 310-323.
[Juhasz 2009] Juhasz, T.; Matta, C.; Veress, G.; Nagy, G.; Szijgyarto, Z.; Molnar, Z.; Fodor, J.; Zakany, R.; Gergely, P. Inhibition of calcineurin by cyclosporine A exerts multiple effects on human melanoma cell lines HT168 and WM35 (2009), Int. J. Oncol., 34, 995-1003.
[Tanuma 2008] Tanuma, N.; Kim, S.E.; Beullens, M.; Tsubaki, Y.; Mitsuhashi, S.; Nomura, M.; Kawamura, T.; Isono, K.; Koseki, H.; Sato, M.; Bollen, M.; Kikuchi, K.; Shima, H. Nuclear inhibitor of protein phosphatase-1 (NIPP1) directs protein phosphatase-1 (PP1) to dephosphorylate the U2 small nuclear ribonucleoprotein particle (snRNP) component, spliceosome-associated protein 155 (Sap155) (2008), J. Biol. Chem., 283, 35805-35814.
[Kilili 2010] Kilili, G.K.; Kyriakis, J.M. Mammalian Ste20-like kinase (Mst2) indirectly supports Raf-1/ERK pathway activity via maintenance of protein phosphatase-2A catalytic subunit levels and consequent suppression of inhibitory Raf-1 phosphorylation (2010), J. Biol. Chem., 285, 15076-15087.
[Nicolaou 2009b] Nicolaou, P.; Hajjar, R.J.; Kranias, E.G. Role of protein phosphatase-1 inhibitor-1 in cardiac physiology and pathophysiology (2009), J. Mol. Cell. Cardiol., 47, 365-371.
[Zuo 2010] Zuo, Y.; Selvakumar, P.; Sharma, R.K. Molecular cloning and biochemical characterization of bovine retina calcineurin (2010), Mol. Cell. Biochem., 333, 73-82.
[Sents 2013] Sents, W.; Ivanova, E.; Lambrecht, C.; Haesen, D.; Janssens, V. The biogenesis of active protein phosphatase 2A holoenzymes: a tightly regulated process creating phosphatase specificity (2013), FEBS J., 280, 644-661.
[Wilkins 2014] Wilkins, J.; McConnell, C.; Tipton, P.; Hannink, M. A conserved motif mediates both multimer formation and allosteric activation of phosphoglycerate mutase 5 (2014), J. Biol. Chem., 289, 25137-25148 .